ATP-binding cassette, subfamily B (MDR/TAP), member 2
KEGG ortholog K05653
Symbol: ABCB2, TAP1
EC: 7.4.2.14

[Pathways]
ABC transporters (map02010)
Phagosome (map04145)
Antigen processing and presentation (map04612)
Human cytomegalovirus infection (map05163)
Herpes simplex virus 1 infection (map05168)
Epstein-Barr virus infection (map05169)
Human immunodeficiency virus 1 infection (map05170)
Primary immunodeficiency (map05340)

[Diseases]
MHC class I deficiency (H00984)

[Functional classification]
KEGG Orthology (KO) > Brite Hierarchies > Protein families: signaling and cellular processes > Transporters
Enzymes > 7. Translocases > 7.4  Catalysing the translocation of amino acids and peptides > 7.4.2  Linked to the hydrolysis of a nucleoside triphosphate > 7.4.2.14  ABC-type antigen peptide transporter
Transporters > ABC transporters, eukaryotic type > ABCB (MDR/TAP) subfamily > ABCB2, 3, 8, 9, 10 subgroups

[Genes in model organisms]
Homo sapiens (human): TAP1
Mus musculus (house mouse): Tap1
Rattus norvegicus (rat): Tap1
Danio rerio (zebrafish): tap1

[Cross-references]
GO: 0015433
TC: 3.A.1.209

[References]
Xu M et al. ABCB2 (TAP1) as the downstream target of SHH signaling enhances pancreatic ductal adenocarcinoma drug resistance. Cancer Lett 333:152-8 (2013) doi:10.1016/j.canlet.2013.01.002
Trowsdale J et al. Sequences encoded in the class II region of the MHC related to the 'ABC' superfamily of transporters. Nature 348:741-4 (1990) PMID:2259383
